MTMR9 (myotubularin related protein 9)
Signalling relations curated in SPIKE. Organism: Homo sapiens.

Interacts with: MTMR8 (IP) [PMID 16189514]; EMILIN1 (IP) [PMID 16189514]; SPG21 (IP) [PMID 16189514]; MTMR9 (Y2H) [PMID 16189514]; MTMR9 (Y2H) [PMID 16189514]; EWSR1 (IP) [PMID 16189514, 16713569]